Polyketide biosynthesis: steps and enzymes across species

Class: Polyketide biosynthesis. Curated in 13 organisms.

Members:
- Terpene cyclase DEP1 (EC 5.4.99.-), 2 proteins
- FAD-dependent monooxygenase DEP2 (EC 1.-.-.-), 2 proteins
- FAD-dependent monooxygenase DEP4 (EC 1.-.-.-), 2 proteins
- Reducing polyketide synthase DEP5 (EC 2.3.1.-), 2 proteins
- Highly reducing polyketide synthase alnA (EC 2.3.1.-), 1 protein
- Esterase alnB (EC 3.1.2.-), 1 protein
- NADH-cytochrome b5 reductase-like protein alnC (EC 1.6.2.-), 1 protein
- Cytochrome P450 monooxygenase alnD (EC 1.-.-.-), 1 protein
- Acetyltransferase sirH (EC 2.3.1.-), 1 protein
- Terpene cyclase alnG (EC 5.4.99.-), 1 protein
- Cytochrome P450 monooxygenase alnH (EC 1.-.-.-), 1 protein
- Asperlin biosynthesis cluster protein I, 1 protein
- Highly reducing polyketide synthase aurA (EC 2.3.1.-), 1 protein
- Methyltransferase aurB (EC 2.1.1.-), 1 protein
- FAD-dependent monooxygenase aurC (EC 1.-.-.-), 1 protein
- Terpene cyclase aurD (EC 5.4.99.-), 1 protein
- Cyclase aurE (EC 5.-.-.-), 1 protein
- Acetyltransferase aurG (EC 2.3.1.-), 1 protein
- Luteothin monooxygenase (EC 1.14.15.37), 1 protein: luteothin + 4 reduced [2Fe-2S]-[ferredoxin] + 2 O2 + 4 H(+) = aureothin + 4 oxidized [2Fe-2S]-[ferredoxin] + 3 H2O
- Demethylluteothin O-methyltransferase (EC 2.1.1.353), 1 protein: demethylluteothin + S-adenosyl-L-methionine = luteothin + S-adenosyl-L-homocysteine
- Cytochrome P450 monooxygenase-like protein avaF, 1 protein
- Oxidoreductase BOA1 (EC 1.3.1.-), 1 protein
- Probable thioesterase BOA10 (EC 3.1.-.-), 1 protein
- Acyltransferase BOA11 (EC 2.3.1.-), 1 protein
- Botcinic acid biosynthesis cluster B protein 12, 1 protein
- Botcinic acid biosynthesis cluster B protein 14, 1 protein
- Botcinic acid biosynthesis cluster B protein 16, 1 protein
- Oxidoreductase BOA17 (EC 1.-.-.-), 1 protein
- FAD-binding monooxygenase BOA2 (EC 1.14.13.-), 1 protein
- Cytochrome P450 monooxygenase BOA3 (EC 1.-.-.-), 1 protein
- Cytochrome P450 monooxygenase BOA4 (EC 1.-.-.-), 1 protein
- Trans-enoyl reductase BOA5 (EC 1.-.-.-), 1 protein
- Reducing polyketide synthase BOA6 (EC 2.3.1.-), 1 protein
- Cytochrome P450 monooxygenase BOA7 (EC 1.-.-.-), 1 protein
- FAD-dependent monooxygenase BOA8 (EC 1.-.-.-), 1 protein
- Reducing polyketide synthase BOA9 (EC 2.3.1.-), 1 protein
- Iterative polyketide synthase CazM (EC 2.3.1.-), 1 protein
- Non-reducing polyketide synthase fsr1 (EC 2.3.1.-), 1 protein
- O-methyltransferase fsr2 (EC 2.1.1.-), 1 protein
- FAD-dependent monooxygenase fsr3 (EC 1.-.-.-), 1 protein
- Compactin nonaketide synthase, polyketide synthase component (EC 2.3.1.-), 1 protein: holo-[compactin nonaketide synthase] + 9 malonyl-CoA + 11 NADPH + 20 H(+) = dihydro-ML-236C-[compactin nonaketide synthase] + 9 CO2 + 11 NADP(+) + 9 CoA + 6 H2O
- Compactin diketide synthase mlcB (EC 2.3.1.244), 1 protein: holo-[2-methylbutanoate polyketide synthase] + 2 malonyl-CoA + S-adenosyl-L-methionine + 2 NADPH + 3 H(+) = (S)-2-methylbutanoyl-[2-methylbutanoate polyketide synthase] + S-adenosyl-L-homocysteine + 2 CO2 + 2 NADP(+) + 2 CoA + H2O
- Dihydro-ML-236C monooxygenase mlcC (EC 1.14.14.-), 1 protein: dihydro-ML-236C carboxylate + reduced [NADPH--hemoprotein reductase] + O2 = ML-236C carboxylate + oxidized [NADPH--hemoprotein reductase] + 2 H2O + H(+); ML-236C carboxylate + reduced [NADPH--hemoprotein reductase] + O2 = ML-236A carboxylate + oxidized [NADPH--hemoprotein reductase] + H2O + H(+)
- 3-hydroxy-3-methylglutaryl coenzyme A reductase mlcD (EC 1.1.1.34), 1 protein: (R)-mevalonate + 2 NADP(+) + CoA = (3S)-3-hydroxy-3-methylglutaryl-CoA + 2 NADPH + 2 H(+)
- Esterase mlcF (EC 3.1.2.-), 1 protein: dihydro-ML-236C-[compactin nonaketide synthase] + H2O = holo-[compactin nonaketide synthase] + dihydro-ML-236C carboxylate + H(+)
- Compactin nonaketide synthase, enoyl reductase component (EC 2.3.1.-), 1 protein: holo-[compactin nonaketide synthase] + 9 malonyl-CoA + 11 NADPH + 20 H(+) = dihydro-ML-236C-[compactin nonaketide synthase] + 9 CO2 + 11 NADP(+) + 9 CoA + 6 H2O
- ML-236A carboxylate methylbutanoyltransferase mlcH (EC 2.3.1.-), 1 protein: ML-236A carboxylate + (S)-2-methylbutanoyl-[2-methylbutanoate polyketide synthase] = mevinic carboxylate + holo-[2-methylbutanoate polyketide synthase]
- Spectinabilin polyketide synthase system protein NorA (EC 2.3.1.290), 1 protein: 4-nitrobenzoyl-CoA + 6 (S)-methylmalonyl-CoA + malonyl-CoA + 6 NADPH + 12 H(+) = demethyldeoxyspectinabilin + 7 CO2 + 6 NADP(+) + 8 CoA + 5 H2O
- Spectinabilin polyketide synthase system protein NorA' (EC 2.3.1.290), 1 protein: 4-nitrobenzoyl-CoA + 6 (S)-methylmalonyl-CoA + malonyl-CoA + 6 NADPH + 12 H(+) = demethyldeoxyspectinabilin + 7 CO2 + 6 NADP(+) + 8 CoA + 5 H2O
- Spectinabilin polyketide synthase system protein NorB (EC 2.3.1.290), 1 protein: 4-nitrobenzoyl-CoA + 6 (S)-methylmalonyl-CoA + malonyl-CoA + 6 NADPH + 12 H(+) = demethyldeoxyspectinabilin + 7 CO2 + 6 NADP(+) + 8 CoA + 5 H2O
- Spectinabilin polyketide synthase system protein NorC (EC 2.3.1.290), 1 protein: 4-nitrobenzoyl-CoA + 6 (S)-methylmalonyl-CoA + malonyl-CoA + 6 NADPH + 12 H(+) = demethyldeoxyspectinabilin + 7 CO2 + 6 NADP(+) + 8 CoA + 5 H2O
- FAD-linked oxidoreductase OXR1 (EC 1.-.-.-), 1 protein: dihydropyriculol + A = pyriculol + AH2; dihydropyriculariol + A = pyriculariol + AH2
- FAD-linked oxidoreductase OXR2 (EC 1.-.-.-), 1 protein
- Highly reducing polyketide synthase 19 (EC 2.3.1.-), 1 protein
- Short-chain dehydrogenase RED1 (EC 1.1.1.-), 1 protein
- Short-chain dehydrogenase RED2 (EC 1.1.1.-), 1 protein
- Short-chain dehydrogenase RED3 (EC 1.1.1.-), 1 protein
- FAD-linked oxidoreductase virI (EC 1.-.-.-), 1 protein
